DTX1
Organism: Homo sapiens

Complexes listed under this subunit:
DTX1 x2 [PDB; PDB:8r6a, PDB:6y5n, PDB:8r5n, PDB:6y5p]